Pathway figure: Pathway diagram of glycolysis, pentose phosphate pathway (PPP), and tricarboxylic acid (TCA) cycle highlighting metabolites that differed between control (CON) and intrauterine growth restriction (IUGR) fetal skeletal muscle and plasma
Paper: Skeletal muscle amino acid uptake is lower and alanine production is greater in late gestation intrauterine growth-restricted fetal sheep hindlimb. Eileen I. Chang, et al. Am J Physiol Regul Integr Comp Physiol. 2019 Nov 1;317(5):R615-R629. PMC6879841, F6
Possible Homo sapiens genes, matched automatically to the figure's text: BCAT1, PFKM, PKM, LDHA

Caption: Pathway diagram of glycolysis, pentose phosphate pathway (PPP), and tricarboxylic acid (TCA) cycle highlighting metabolites that differed between control (CON) and intrauterine growth restriction (IUGR) fetal skeletal muscle and plasma. Selected metabolites are shown from the top 30 variable importance in projection scores that were higher (green), lower (red), or unchanged (black) in IUGR (n = 10) fetal skeletal muscle (M) and/or femoral arterial and venous plasma (AV) when compared with CON (n = 8) fetuses. The gene expression of selected enzymes (italics) in the fetal skeletal muscle also are shown. PPP production of ribose was lower in IUGR muscle and AV, as was adenosine in IUGR muscle for DNA/RNA and ATP production. Despite lower glycolytic intermediates in IUGR AV, pyruvate concentrations were higher in IUGR muscle. LDHA, LDHB, and PDH expressions was lower in IUGR muscle, and alanine concentrations were higher in IUGR AV, supporting alanine release from muscle, as opposed to lactate production or conversion of pyruvate to acetyl-CoA for entry into the TCA cycle. Lysine and its catabolic product α-hydroxyglutarate were higher in IUGR muscle, yet α-ketoglutarate concentrations were unchanged; leucine/isoleucine concentrations also were higher in IUGR muscle, yet BCAT expression was lower, further supporting limited substrate entry into the TCA cycle in IUGR muscle. Finally, intermediates in the arginine synthesis pathway were lower in IUGR muscle. ALT, alanine aminotransaminase 1; BCAT1, branched-chain amino acid transaminase 1; BCAT2, branched-chain amino acid transaminase 2; FBP, fructose 1,6-bisphosphate; G3P, sn-glycerol 3-phosphate; LDHA, lactate dehydrogenase A; LDHB, lactate dehydrogenase B; PC, pyruvate carboxylase; PDH, pyruvate dehydrogenase; PDK4, pyruvate dehydrogenase kinase 4; PFK, phosphofructokinase; PK, pyruvate kinase.
